Pathway: glycerophospholipid metabolism
Organism: Exiguobacterium artemiae (strain DSM 17290 / CCUG 55495 / CIP 109462 / JCM 13490 / 255-15) (Exiguobacterium sibiricum)

Class: Membrane lipid metabolism

Member: Heptaprenylglyceryl phosphate synthase, gene pcrB (Exig_0463), UniProt B1YJ15, EC 2.5.1.n9
  sn-glycerol 1-phosphate + all-trans-heptaprenyl diphosphate = 3-heptaprenyl-sn-glycero-1-phosphate + diphosphate [RHEA:33495]
  Cofactors: Mg(2+)
  Function: Prenyltransferase that catalyzes in vivo the transfer of the heptaprenyl moiety of heptaprenyl pyrophosphate (HepPP; 35 carbon atoms) to the C3 hydroxyl of sn-glycerol-1-phosphate (G1P), producing heptaprenylglyceryl phosphate (HepGP). This reaction is an ether-bond-formation step in the biosynthesis of archaea-type G1P-based membrane lipids found in Bacillales.
  Evidence for the pathway: by sequence model
